Regulon: SgaR regulon
Organism: Vibrio parahaemolyticus RIMD 2210633
Source: RegPrecise 3
Regulator type: Transcription factor
Regulation mode: repressor
Size: 4 genes in 2 operons
Method: comparative genomics reconstruction; positions are relative to the first gene's start codon
Biological process: Ascorbate utilization
Effector: Ascorbate-6-phosphate
Regulator family: LacI
Regulator locus tag: VPA0232
Regulog: SgaR - Vibrionales

Regulated operons:
Operon sgaA-sgaB-sgaT
  Sites: AAATGATAGCGCTATCACAA at -131 (score 5.9); TAATGGTAGCGCTATCAGAT at -110 (score 6.3); ATCAGATAGCGCTACCATTT at -97 (score 6.3)
  sgaA (VPA0231): Ascorbate-specific PTS system, EIIA component (EC 2.7.1.-)
  sgaB (VPA0230): Ascorbate-specific PTS system, EIIB component (EC 2.7.1.69)
  sgaT (VPA0229): Ascorbate-specific PTS system, EIIC component
Operon sgaR
  Sites: AAATGGTAGCGCTATCTGAT at -172 (score 6.3); ATCTGATAGCGCTACCATTA at -159 (score 6.3); TTGTGATAGCGCTATCATTT at -138 (score 5.9)
  sgaR (VPA0232): Ascorbate utilization transcriptional regulator SgaR, LacI family
